bimane conjugated mycothiol (mtb) (cpd15934) in ModelSEED biochemistry

formula C27H40N4O14S, charge 0, mass 676.0

BiGG bmnmsh

Formed in:
- bimane + mycothiol (reduced) <=> 2 H+ + bimane conjugated mycothiol (mtb) (rxn10802)
Consumed in:
- H2O + bimane conjugated mycothiol (mtb) <=> acetyl-cystine-bimane + 1D-myo-inositol 2-deoxy-D-glucopyranoside (rxn10809)